MNXR198712: (2R,3S)-2,3-dimethylmalate hydro-lyase (dimethylmaleate-forming)

Reaction: (2R,3S)-2,3-Dimethylmalate (MNXM1364558) = 2 H(+) (MNXM1) + dimethylmaleate (MNXM731917) + H2O (WATER)
Mass and charge balanced.
Compounds:
- (2R,3S)-2,3-Dimethylmalate (MNXM1364558; keggC:C03652), C6H10O5, charge 0, SMILES C[C@H](C(=O)O)C(C)(O)C(=O)O
- H(+) (MNXM1; mnx:PROTON), H, charge 1, SMILES [H+]
- dimethylmaleate (MNXM731917; chebi:17081), C6H6O4, charge -2, SMILES C/C(C(=O)[O-])=C(\C)C(=O)[O-]
- H2O (WATER; mnx:WATER), H2O, charge 0, SMILES [H]O[H]
EC numbers: 4.2.1.85 (dimethylmaleate hydratase)

The same reaction in each source database:
- KEGG R03069 ((2R,3S)-2,3-dimethylmalate hydro-lyase (dimethylmaleate-forming)): 2,3-Dimethylmaleate + H2O <=> (2R,3S)-2,3-Dimethylmalate
- ModelSEED rxn02202 ((2R,3S)-2,3-dimethylmalate hydro-lyase (dimethylmaleate-forming); (2R,3S)-2,3-dimethylmalate hydro-lyase; 2,3-Dimethylmalate hydro-lyase; R03069; dimethylmaleate hydratase): 2,3-Dimethylmalate = H2O + Dimethylmaleic acid
